Organism: Homo sapiens
Category: Drug Action

## Proteins
Coagulation factor VII (F7, P08709); Tissue factor (F3, P13726); Coagulation factor IX (F9, P00740); Prothrombin (F2, P00734); Coagulation factor VIII (F8, P00451); Coagulation factor V (F5, P12259); Coagulation factor X (F10, P00742); Plasminogen (PLG, P00747)

## Compounds and other labels in the diagram
Calcium

## Summary
Bovine thrombin is a coagulation factor also known under the brand name Thrombin-jmi, used to prevent bleeding during surgery. It is bovine thrombin that behaves like endogenous thrombin, converting fibrinogen to fibrin necessary for clot formation. The speed at which the clotting takes place is dependent on the concentration of bovine thrombin and fibrinogen present. It is metabolized in the same way as endogenous thrombin, it is inactivated by endogenous plasma inhibitors. It is administered as a topical and then cleared via thrombin inhibitor complexes and or through internalization and degradation by the endothelium.

## References
PMID 17635715, PMID 21078609, PMID 31376435, PMID 6688357, PMID 2990550, PMID 14702039, PMID 2318848, PMID 3030813, PMID 14574404, PMID 6959130

Pathway: Bovine Thrombin Action Pathway (SMP0126864, PW128473)